GW 4064
Oryzias latipes, Comparative Toxicogenomics Database, MeSH C412815

GW 4064 results in increased expression of mRNA:
- ABCB11, NR0B2 (PMID 19963001)

GW 4064 results in increased expression of mRNA alternative form:
- NR1H4 (PMID 20430454)
